# immunoglobulin J chain
KEGG ortholog K25567
Symbol: JCHAIN

## Functional classification
* KEGG Orthology (KO) > Not Included in Pathway or Brite > Unclassified: signaling and cellular processes > Signaling proteins

## Genes in model organisms
* Homo sapiens (human): JCHAIN
* Mus musculus (house mouse): Jchain
* Rattus norvegicus (rat): Jchain

## Cross-references
* GO: 0019862

## References
* Randall TD et al. Direct evidence that J chain regulates the polymeric structure of IgM in antibody-secreting B cells. J Biol Chem 267:18002-7 (1992) PMID:1517233
